MNXR110219: myrtenol dehydrogenase

Reaction: Reduced acceptor (MNXM1102419) + Myrtenal (MNXM7548) + 2 H2O (WATER) = O2 (MNXM735438) + Myrtenol (MNXM7549) + Acceptor (MNXM8975)
Not balanced or not checked.
Compounds:
- Reduced acceptor (MNXM1102419; keggC:C00030)
- Myrtenal (MNXM7548; keggC:C11939), C10H14O, charge 0, SMILES CC1(C)C2CC=C(C=O)C1C2
- H2O (WATER; mnx:WATER), H2O, charge 0, SMILES [H]O[H]
- O2 (MNXM735438; chebi:15379), O2, charge 0, SMILES O=O
- Myrtenol (MNXM7549; keggC:C11938), C10H16O, charge 0, SMILES CC1(C)C2CC=C(CO)C1C2
- Acceptor (MNXM8975; keggC:C00028)
EC numbers: 1.1.-.-

The same reaction in each source database:
- KEGG R06402 (myrtenol dehydrogenase): Myrtenol + Oxygen + Acceptor <=> Myrtenal + 2 H2O + Reduced acceptor
